Caption: (A) Illustration of the self-assembly and intracellular trafficking pathway of redox-sensitive HA-ss-DOCA micelles . Copyright 2012, Elsevier. (B) PBA ligand-mediated endocytosis and Intracellular drug release triggered by GSH . Copyright 2016, ACS Publications.
Paper: Recent progress in nanomedicine for enhanced cancer chemotherapy. Guoqing Wei, et al. Theranostics. 2021;11(13):6370-6392. PMC8120226, F2
Pathway figure: Recent progress in nanomedicine for enhanced cancer chemotherapy
